Automatic matches of the figure's words to Homo sapiens gene names (unchecked): GRB10, IRS1, PDK1, PTEN, DVL1, LRP5, LRP6, CASTOR2, CASTOR1, SESN2, SKP2, RNF152, IKBKB, STRADB, DEPTOR, TSC1, TSC2, RHEB

Caption: mTOR signaling pathway. The green pathway signifies the genes associated with the amino acid signaling pathway. The purple-colored genes are indicative of the AMPK pathway. The orange genes represent genes associated with the insulin/PI3K/AKT pathways. All genes in light blue are associated with the mTOR pathway, but not discussed within this review. The genes enclosed in dashed ovals represent the two mTOR complexes. This graph was created with BioRender.com and adapted from https://www.genome.jp/pathway/hsa04150 (accessed on 30 January 2024)
Paper: The mTOR Pathway: A Common Link Between Alzheimer’s Disease and Down Syndrome. Abigail J. Wohlfert, et al. J Clin Med. 2024 Oct;13(20). PMC11508835, F1
Pathway figure: mTOR signaling pathway
